phorbol-12-myristate
Xenopus laevis, Comparative Toxicogenomics Database, MeSH C119222

Phorbol-12-myristate results in increased activity of protein:
- CFTR (PMID 15229107)
